Possible Homo sapiens genes, matched automatically to the figure's text: AN, EPHA1, ILK, RHOA

Caption: Regulation mechanism of ECM/integrin/EphA1‐mediated cell adhesion. A, Co‐immuno‐precipitation of EphA1 and integrin β1. GFP‐fused EphA1‐expressing HEK293 cells were stimulated with Fc‐ephrin‐A1 (2 μg/mL). EphA1 was co‐immuno‐precipitated with integrin β1 without affecting tyrosine phosphorylation status of EphA1. B, Regulatory signaling pathway of ECM/integrin/EphA1‐mediated cell adhesion. In the absence of ephrin‐A1 stimulation, ILK is in active. ECM/integrin signal provides cell spreading mediated by Rac1 activation. Once EphA1 is stimulated with ephrin‐A1, ILK is inactivated. Subsequently, the Rac1 GTP‐bound form is hydrolyzed by Rac1 GTPase activating protein followed by RhoA activation, which in turn induces cell retraction
Paper: Roles of EphA1/A2 and ephrin‐A1 in cancer. Katsuaki Ieguchi, et al. Cancer Sci. 2019 Mar;110(3):841-848. PMC6398892, Figure 2
Pathway figure: Regulation mechanism of ECM/integrin/EphA1‐mediated cell adhesion
